Organism: Staphylococcus aureus (strain JH1)

Sub-pathway: N-formimidoyl-L-glutamate from L-histidine
Step 1 of 3: Histidine ammonia-lyase, gene hutH (SaurJH1_0008), UniProt A6TXF8, EC 4.3.1.3
  L-histidine = trans-urocanate + NH4(+) [RHEA:21232]
  Location: Cytoplasm
  Evidence for the pathway: by sequence model
Step 3 of 3: Imidazolonepropionase, gene hutI (SaurJH1_2398), UniProt A6U455, EC 3.5.2.7
  4-imidazolone-5-propanoate + H2O = N-formimidoyl-L-glutamate [RHEA:23660]
  Cofactors: Zn(2+), Fe(3+)
  Location: Cytoplasm
  Evidence for the pathway: by sequence model

Sub-pathway: L-glutamate from N-formimidoyl-L-glutamate (hydrolase route)
Step 1 of 1: Formimidoylglutamase, gene hutG (SaurJH1_2402), UniProt A6U459, EC 3.5.3.8
  N-formimidoyl-L-glutamate + H2O = formamide + L-glutamate [RHEA:22492]
  Cofactors: Mn(2+)
  Function: Catalyzes the conversion of N-formimidoyl-L-glutamate to L-glutamate and formamide.
  Evidence for the pathway: by sequence model

Pathway: L-histidine degradation into L-glutamate (amino-acid degradation) in Staphylococcus aureus (strain JH1).
